SynGO synapse annotation of Dgkz
Organism: Mus musculus
Type: Gene Ontology causal activity model
Rationale: Knockdown of DGKZ decreases spine density. Reduced PA production and spine density in DGKZ KO mice. Reduced excitatory synaptic transmission in DGKZ KO mice. Knockdown of DGKZ affects the maintenance but not formation of dendritic spines.. Experimental description: Materials and methods DiOlistic spine labelling and image analysis Transcardially perfused 3-week-old mice brain slices were labelled by the ballistic delivery of the lipophilic dye DiI. Neuron culture and transfection Cultured neurons prepared from rat hippocampi at E18 were maintained in neurobasal medium supplemented with B27.

Annotated activities:
1. activity of Dgkz [PMID 19229292]
   part of: maintenance of postsynaptic density structure (occurs in Schaffer collateral - CA1 synapse) [PMID 19229292]

2. activity of Dgkz [PMID 19229292]
   part of: maintenance of postsynaptic density structure (occurs in glutamatergic synapse (part of hippocampal formation)) [PMID 19229292]

Gene products: Dgkz